Pathway figure: Important signaling pathways that govern the differentiation of pancreatic conversion and the mechanism of action of different small molecules and peptides reported on pancreatic differentiation from MSC
Paper: An overview on small molecule-induced differentiation of mesenchymal stem cells into beta cells for diabetic therapy. Nimshitha Pavathuparambil Abdul Manaph, et al. Stem Cell Res Ther. 2019;10:293. PMC6757413, F4
Candidate Homo sapiens genes, from OCR of the figure and alias matching: HGF, NODAL, GAB1, CTNNB1, APP, APC, EGF, EGFR, MTOR

Caption: Important signaling pathways that govern the differentiation of pancreatic conversion and the mechanism of action of different small molecules and peptides reported on pancreatic differentiation from MSC. Violet boxes represent the small molecule that governs the representative signaling pathways or epigenetic modification. The substrates or proteins in the pathway are represented in a rounded shape. HGF hepatocyte growth factor, SHH sonic hedgehog, APP amyloid precursor protein, RA retinoic acid, ROS reactive oxygen species, EGF epidermal growth factor, HDAC1 histone deacetylase inhibitor 1, HDAC2 histone deacetylase inhibitor 2, Ac acetylation marks, FGF fibroblast growth factor, PKC protein kinase C, BMP bone morphogenic protein, TGF β transforming growth factor, GlyR glycine receptor, GLP-1 glucagon-like protein 1
